Regulon: ytrA regulon
Species: Bacillus subtilis 168
Database: CoryneRegNet 7
Regulator gene: BSU_30460, transcriptional regulator (GntR family, cell wall antibiotics)

Targets (1):
Operon starting at BSU_30460
  - ytrA (BSU_30460), transcriptional regulator (GntR family, cell wall antibiotics): experimental (DBTBS), PMID 10986249
